Transcription factor: SIX3 (SIX homeobox 3)
Species: Homo sapiens
Database: CollecTRI
Content: signed transcription factor to target gene interactions collected from curated and text-mined resources

Activated targets (2):
- PAX6 (paired box 6): ExTRI, GEREDB, GOA, Pavlidis2021; PMID 12072567, 17066077
- SOX2 (SRY-box transcription factor 2): ExTRI, NTNU curated; PMID 16118513, 17066077

Repressed targets (4):
- NODAL (nodal growth differentiation factor): GEREDB; PMID 17678854
- WNT8B (Wnt family member 8B): ExTRI, GEREDB; PMID 20890044
- WNT1 (Wnt family member 1): GEREDB; PMID 18094027
- EMX1 (empty spiracles homeobox 1): GEREDB; PMID 11401394

Targets with no sign in the literature, counted as activated by default (6):
- BMP4 (bone morphogenetic protein 4): ExTRI; PMID 15843413
- GAD1 (glutamate decarboxylase 1): ExTRI; PMID 21962230
- PAX2 (paired box 2): GEREDB; PMID 11401394, 9655819
- RHO (rhodopsin): ExTRI; PMID 17666527
- SHH (sonic hedgehog signaling molecule): ExTRI; PMID 18694563
- SIX3 (SIX homeobox 3): ExTRI; PMID 11554737, 23977152
